NTSR1-SORT1 complex
Homo sapiens, CORUM

The neuropeptide neurotensin (NT) exerts its intracellular effect by interacting with 3 different receptors. Two of these receptors (NTR1 and NTR2) belong to the G protein-coupled receptor family, whereas the third one (NTR3, SORT1) is a type I receptor with a single transmembrane domain. Both receptors are expressed and colocalized within the cell surface of HT29 cells where they already interact to form a heterodimer. The NTR1-NTR3 complex is then internalized on NT stimulation. The complex formed between these 2 structurally unrelated NT receptors modulates both the NT-induced phosphorylation of mitogen-activated protein kinases and the phosphoinositide (PI) turnover mediated by the NTR1 (PMID: 12360476).

Synonyms: NTR1-NTR3 complex
Functions: G protein-coupled receptor signaling pathway
Cell line: human adenocarcinoma cell line HT29
Purification: coimmunoprecipitation
Reference: PMID 12360476

Subunits (2):
- SORT1 (sortilin 1): Sortilin
- NTSR1 (neurotensin receptor 1): Neurotensin receptor type 1
